Category: ligand
Organism: Homo sapiens
Source: Matrisome, functional category of intercellular communication

Members (337):
- , AMH, ANGPT1, ANGPT2, ANGPT4, ANGPTL1, ANGPTL2, ANGPTL3, ANGPTL4, ANGPTL5, ANGPTL6, ANGPTL7, AREG, ARTN, BDNF, BMP10, BMP15, BMP2, BMP3, BMP4, BMP5, BMP6, BMP7, BMP8A, BMP8B, BRINP2, BRINP3, BTC, C1QTNF9B, CBLN1, CBLN2, CBLN3, CBLN4, CCBE1, CCL1, CCL11, CCL13, CCL14, CCL15, CCL16, CCL17, CCL18, CCL19, CCL2, CCL20, CCL21, CCL22, CCL23, CCL24, CCL25
- CCL26, CCL27, CCL28, CCL3, CCL3L1, CCL4, CCL4L1, CCL5, CCL7, CCL8, CFC1B, CHRD, CHRDL1, CHRDL2, CLCF1, CRHBP, CRLF1, CRLF3, CRNN, CSF1, CSF2, CSF3, CSH1, CSH2, CSHL1, CTF1, CX3CL1, CXCL1, CXCL10, CXCL11, CXCL12, CXCL13, CXCL14, CXCL2, CXCL3, CXCL5, CXCL6, CXCL8, CXCL9, DHH, EBI3, EDA, EGF, EGFL6, EGFL7, EGFL8, EPGN, EPO, EREG, FASLG
- FGF1, FGF10, FGF11, FGF12, FGF13, FGF14, FGF16, FGF17, FGF18, FGF19, FGF2, FGF20, FGF21, FGF22, FGF23, FGF3, FGF4, FGF5, FGF6, FGF7, FGF8, FGF9, FGFBP2, FGFBP3, FLG, FLG2, FLT3LG, FRZB, FST, FSTL1, FSTL3, GDF1, GDF10, GDF11, GDF15, GDF2, GDF3, GDF5, GDF6, GDF7, GDF9, GDNF, GH1, GH2, HBEGF, HCFC2, HGF, HGFAC, HHIP, HRNR
- IFNA10, IFNA13, IFNA14, IFNA16, IFNA17, IFNA2, IFNA21, IFNA4, IFNA5, IFNA6, IFNA7, IFNA8, IFNB1, IFNE, IFNG, IFNK, IFNW1, IGF1, IGF2, IHH, IL10, IL11, IL12A, IL12B, IL13, IL15, IL16, IL17A, IL17B, IL17C, IL17D, IL17F, IL18, IL19, IL1A, IL1B, IL1F10, IL1RN, IL2, IL20, IL22, IL23A, IL24, IL25, IL26, IL3, IL34, IL36A, IL36B, IL36G
- IL36RN, IL37, IL4, IL5, IL6, IL7, IL9, INHA, INHBA, INHBB, INHBC, INHBE, INS, INS-IGF2, INSL3, INSL5, INSL6, ISM1, ISM2, KITLG, LEFTY1, LEFTY2, LEP, LIF, LTA, LTB, MDK, MEGF10, MEGF11, MEGF6, MEGF8, MEGF9, MST1, MST1L, MSTN, NGF, NODAL, NRG1, NRG2, NRG3, NRG4, NRTN, NTF3, NTF4, OSM, PDGFA, PDGFB, PDGFC, PDGFD, PF4
- PF4V1, PGF, PIK3IP1, PPBP, PRL, PSPN, PTN, RPTN, S100A1, S100A10, S100A11, S100A12, S100A13, S100A14, S100A16, S100A2, S100A3, S100A4, S100A5, S100A6, S100A7, S100A7A, S100A7L2, S100A8, S100A9, S100B, S100G, S100P, S100Z, SCUBE1, SCUBE2, SCUBE3, SFRP2, SFRP4, SFRP5, SHH, TCHH, TCHHL1, TGFA, TGFB1, TGFB2, TGFB3, THPO, TNF, TNFSF10, TNFSF11, TNFSF12, TNFSF13, TNFSF13B, TNFSF14
- TNFSF15, TNFSF18, TNFSF4, TNFSF8, TNFSF9, TPO, VEGFA, VEGFB, VEGFC, VEGFD, VWC2, VWC2L, WFIKKN1, WFIKKN2, WIF1, WNT1, WNT10A, WNT10B, WNT11, WNT16, WNT2, WNT2B, WNT3, WNT3A, WNT4, WNT5A, WNT5B, WNT6, WNT7A, WNT7B, WNT8A, WNT8B, WNT9A, WNT9B, XCL1, XCL2, ZFP91